Citric acid cycle in Acetobacter fabarum
Subsystem of Ankrah2021 - Genome scale metabolic model of Drosophila gut microbe Acetobacter fabarum (BioModels MODEL2002040002), a genome-scale metabolic model of Acetobacter fabarum. It holds 12 reactions and 14 genes.

reaction | equation | compartment | EC | gene rule | PMID
FUM: Fumarase | L-Malate <-> Fumarate + H2O | cytoplasm | 4.2.1.2 | HK20_02355 or HK20_06330 | -
FRD7: Fumarate reductase | Fumarate + Ubiquinol-8 -> Ubiquinone-8 + Succinate | cytoplasm | 1.3.5.4 | (HK20_07200 and HK20_07205) or (HK20_07195 and HK20_07190) | -
FRD3: Fumarate reductase | 2-Demethylmenaquinol 8 + Fumarate -> 2-Demethylmenaquinone 8 + Succinate | cytoplasm | 1.3.99.1 | (HK20_07200 and HK20_07205) or (HK20_07195 and HK20_07190) | -
FRD2: Fumarate reductase | Fumarate + Menaquinol 8 -> Menaquinone 8 + Succinate | cytoplasm | 1.3.99.1 | (HK20_07200 and HK20_07205) or (HK20_07195 and HK20_07190) | -
MDH3: Malate dehydrogenase (menaquinone 8 as acceptor) | L-Malate + Menaquinone 8 -> Menaquinol 8 + Oxaloacetate | cytoplasm | 1.1.5.4 | HK20_01215 | -
CS: Citrate synthase | Acetyl-CoA + H2O + Oxaloacetate -> Citrate + CoA + H+ | cytoplasm | 2.3.3.1 | HK20_00770 | -
ACONTa: Aconitase (half-reaction A, Citrate hydro-lyase) | Citrate <-> cis-Aconitate + H2O | cytoplasm | 4.2.1.3 | HK20_02475 | -
ACONTb: Aconitase (half-reaction B, Isocitrate hydro-lyase) | cis-Aconitate + H2O <-> Isocitrate | cytoplasm | 4.2.1.3 | HK20_02475 | -
ICDHx: Isocitrate dehydrogenase (NAD) | Isocitrate + NAD+ <-> 2-Oxoglutarate + CO2 + NADH | cytoplasm | 1.1.1.41 | HK20_00635 | -
ICDHyr: Isocitrate dehydrogenase (NADP) | Isocitrate + NADP+ <-> 2-Oxoglutarate + CO2 + NADPH | cytoplasm | 1.1.1.42 | HK20_09625 | -
AKGDH: 2-Oxogluterate dehydrogenase | 2-Oxoglutarate + CoA + NAD+ -> CO2 + NADH + Succinyl-CoA | cytoplasm | 1.2.4.2, 2.3.1.61, 1.8.1.4 | HK20_10285 and HK20_10295 and HK20_10290 | -
MDH2: Malate dehydrogenase (ubiquinone 8 as acceptor) | L-Malate + Ubiquinone-8 -> Oxaloacetate + Ubiquinol-8 | cytoplasm | 1.1.5.4 | HK20_01215 | -

Genes: HK20_02475, HK20_00635, HK20_09625, HK20_10285, HK20_10295, HK20_10290, HK20_02355, HK20_06330, HK20_07200, HK20_07205, HK20_07195, HK20_07190, HK20_00770, HK20_01215